Organism: Homo sapiens

Regulation collected from pathway and interaction resources:
- MAPK1 (Mitogen-activated protein kinase 1) inhibits [this gene product] [PhosphoSite, SIGNOR; PMID 28179426]
- MAPK3 (Mitogen-activated protein kinase 3) inhibits [this gene product] [PhosphoSite, SIGNOR; PMID 28179426]
- Signalling regulators without a cited paper, each activates [this gene product]: NFKB1 [Wang]
- DACH1 (Dachshund homolog 1) induces transcription of [this gene product] [NTNU.Curated; PMID 20937839]
- ESR2 (Estrogen receptor beta) regulates transcription of [this gene product] [PAZAR; PMID 21235772]
- KAT2B (Histone acetyltransferase KAT2B) induces transcription of [this gene product] [TRRUST; PMID 24631505]
- POU5F1+SOX17 complex induces transcription of [this gene product] [SIGNOR; PMID 31583686]
- POU5F1+SOX2 complex induces transcription of [this gene product] [SIGNOR; PMID 31583686]
- REST (RE1-silencing transcription factor) represses transcription of [this gene product] [ENCODE-proximal, ExTRI, NTNU.Curated, ReMap, TRRUST, DoRothEA confidence A; PMID 22532168]
- SIRT1 (NAD-dependent protein deacetylase sirtuin-1) induces transcription of [this gene product] [TRRUST; PMID 24631505]
- SOX2 (Transcription factor SOX-2) induces transcription of [this gene product] [ExTRI, NTNU.Curated; PMID 23884650]
- STAT3 (Signal transducer and activator of transcription 3) induces transcription of [this gene product] [ExTRI, NTNU.Curated; PMID 23318420]
- hsa-miR-125b targets the mRNA of [this gene product] [miRTarBase, miRecords; PMID 16227573, 16495412, 22277001, 22366319, 18230348]
- hsa-let-7a targets the mRNA of [this gene product] [miRTarBase, miRecords, ncRDeathDB; PMID 16495412, 33446221, 25515921]
- hsa-let-7b-5p targets the mRNA of [this gene product] [miRTarBase, miRecords; PMID 15131085, 32697599]
- hsa-miR-125a targets the mRNA of [this gene product] [miRTarBase, miRecords; PMID 16227573, 17400653]
- hsa-let-7a-2* targets the mRNA of [this gene product] [ncRDeathDB; PMID 25515921]
- hsa-let-7a-3p targets the mRNA of [this gene product] [ncRDeathDB; PMID 25515921]
- hsa-let-7e-5p targets the mRNA of [this gene product] [miRTarBase; PMID 23774216]
- hsa-miR-128a targets the mRNA of [this gene product] [miRTarBase; PMID 23019226]
- hsa-miR-370-3p targets the mRNA of [this gene product] [miRTarBase; PMID 23729669]
- Phosphorylation at Ser200 by MAPK1 [PhosphoSite, SIGNOR; PMID 28179426]; MAPK3 [PhosphoSite, SIGNOR; PMID 28179426]

Intercellular roles and location: intracellular

Target: LIN28A
Identifier: Q9H9Z2
Protein name: Protein lin-28 homolog A